Drug: Moricizine hydrochloride (USP)
KEGG drug D02087
Also called: Ethmozine (TN)

[Properties]
  Formula: C22H25N3O4S. HCl
  Exact mass: 463.1333
  Mol weight: 463.98

[Efficacy]
  Antiarrhythmic, Sodium channel blocker

[Targets]
  SCN5A

[Pathways of the targets]
  Adrenergic signaling in cardiomyocytes (hsa04261)

[Interactions]
  CYP induction: CYP1A2

[Class]
  Cardiovascular agent
  DG01653  Antiarrhythmics
  Metabolizing enzyme inducer
  DG01637  CYP1A2 inducer

[Classification]
  Anatomical Therapeutic Chemical (ATC) classification > C CARDIOVASCULAR SYSTEM > C01 CARDIAC THERAPY > C01B ANTIARRHYTHMICS, CLASS I AND III > C01BG Other antiarrhythmics, class I and III > C01BG01 Moracizine
  Drug groups > Cardiovascular agent > DG01653  Antiarrhythmics > DG00208  Moracizine
  Drug groups > Metabolizing enzyme inducer > DG01637  CYP1A2 inducer > DG00208  Moracizine
  Target-based classification of drugs > Ion channels > Voltage-gated ion channels > Sodium channels > SCN5A
  Drug metabolizing enzymes and transporters [br08309.html] > Drug metabolizing enzymes

[Comment]
  Phenothiazine derivative
  ATC code: C01BG01
  Chemical structure group: DG00208

[Cross-references]
  CAS: 29560-58-5
  PubChem: 7849148
  ChEBI: 60937
  LigandBox: D02087
  J-GLOBAL: J423.006J
